# CAPZB (capping actin protein of muscle Z-line subunit beta)

Organism: Homo sapiens
Source: PhosphoSitePlus regulatory sites

Modified sites with a known effect (4):
- T186 phosphorylation: TNKSGSGtMNLGGSL | domain F_actin_cap_B | process: cell motility, induced; cell adhesion, induced; cytoskeletal reorganization | PMID 32771000
- S192 phosphorylation: GTMNLGGsLTRQMEK | domain F_actin_cap_B | process: cell motility, induced; cell adhesion, induced; cytoskeletal reorganization | PMID 32771000
- S226 phosphorylation: DMENKIRsTLNEIYF | domain F_actin_cap_B | process: cell motility, induced; cell adhesion, induced; cytoskeletal reorganization | PMID 32771000
- T267 phosphorylation: RELSQVLtQRQIYIQ | function: protein conformation | process: cytoskeletal reorganization; signaling pathway regulation | note: stiffness increased CapZ FRAP dynamics; phosphorylation of this site is modified by binding to phosphatidylinositol 4,5-bisphosphate (PIP2) | PMID 30808692

Protein type: Actin-binding; Motility/polarity/chemotaxis
UniProt: P47756-1
